MNXR115897: type 1 galactoside alpha-(1,2)-fucosyltransferase

Reaction: GDP + a III2-alpha-fucosyllactotetraosylceramide = a beta-D-Gal-(1->3)-beta-D-GlcNAc-(1->3)-beta-D-Gal-(1->4)-beta-D-Glc-(1<->1')-Cer(d18:1(4E)) + GDP-beta-L-fucose
Not balanced or not checked.
EC numbers: 2.4.1.69 (type 1 galactoside alpha-(1,2)-fucosyltransferase)

The same reaction in each source database:
- MetaCyc GALACTOSIDE-2-L-FUCOSYLTRANSFERASE-RXN: a lactotetraosylceramide + GDP-beta-L-fucose => a III2-alpha-fucosyllactotetraosylceramide + GDP + H+
- ModelSEED rxn40931: Lc4Cer + GDP-beta-L-fucose = GDP + III2-a-Fucosyllactotetraosylceramides
